Caption: The interaction of metabolism and epigenetics. The intermediate metabolites in metabolic pathway play a vital role in regulating the epigenetic modification, especially histone acetylation and methylation. The histone acetylation requires acetyl-CoA generated from TCA cycle in mitochondria as an essential substrate. On the other hand, the histone demethylation needs a-KG from TCA cycle as important cofactor of the Jumonji C domain-containing histone demethylases (JMJDs).
Paper: Targeting Metabolic Pathways of Myeloid Cells Improves Cancer Immunotherapy. Jianying Li, et al. Front Cell Dev Biol. 2021;9:747863. PMC8721007, F6
Pathway figure: Targeting Metabolic Pathways of Myeloid Cells Improves Cancer Immunotherapy
